Candidate Homo sapiens genes, from OCR of the figure and alias matching: MOV10L1, TDRD1, TDRD7, TDRD6, TDRD9, MAEL, WDR77
Candidate Mus musculus genes, from OCR of the figure and alias matching: Mov10l1, Tdrd1, Tdrd7, Tdrd6, Tdrd9, Mael, Wdr77

Caption: Genetic model for nuage assembly and piRNA pathway genes in mice. Many of the proteins involved in piRNA production are conserved between Drosophila and the mouse (). Overall, two major types of piRNA granules are present: the MILI and MIWI granules are exclusively localized to the cytoplasm whereas the MIWI2 granules shuttle between the nucleus and cytoplasm. Whereas the cytoplasmic granule alone can produce primary piRNA (sense orientation), both granules are necessary for the production of secondary piRNA (antisense orientation) characteristic of the ping-pong amplification cycle. Three protein domains necessary for piRNA granule assembly that recur within the pathway components are the PIWI (green), TUDOR (red), and RNA helicase domains (blue). Mutual dependencies are represented by double-headed arrows. Components with insufficient evidence to assign a position within the pathway are listed at the bottom. See for more detailed description of orthologous components.
Paper: Minireview: The Roles of Small RNA Pathways in Reproductive Medicine. Shannon M. Hawkins, et al. Mol Endocrinol. 2011 Aug;25(8):1257-1279. PMC3146245, F2
Pathway figure: Genetic model for nuage assembly and piRNA pathway genes in mice
